# L10_leader regulon

Organism: Bacillus subtilis subsp. subtilis str. 168
Source: RegPrecise 3
Regulator type: RNA regulatory element
Size: 2 genes in 1 operons
Method: comparative genomics reconstruction; positions are relative to the first gene's start codon

Regulated operons:
Operon rplJ-rplL
  Element: ATAGAATATCATTTA... at -205 (score 89.5)
  rplJ (BSU01040): 50S ribosomal protein L10
  rplL (BSU01050): LSU ribosomal protein L7/L12 (P1/P2)

Biological process: Ribosome biogenesis
Regulator family: RF00557
Regulog: L10_leader - Bacillales
